SynGO synapse annotation of Chrna7
GO-CAM causal activity model. Organism: Rattus norvegicus.
Rationale: Spontaneous miniature fast postsynaptic currents (Fig.3, Table 1) and locally evoked EPSCs (Fig.5, Table 2) mediated by ACh (other transmitters and muscarinic ACh receptors were blocked) are mediated by alpha4beta2 and alpha7 nAChR subtypes. This is tested via sensivity for, respectively, DHβE and MLA.. Experimental description: Tissues are form rat species: "After decapitation of young Wistar strain rats (10-20 days old),"

Annotated activities:
1. transmitter-gated monoatomic ion channel activity involved in regulation of postsynaptic membrane potential, enabled by Chrna7 [patch-clamp recording, pharmacological assay: PMID 15044058]
   occurs in: cholinergic synapse (part of striatum) [PMID 15044058]

Gene products: Chrna7